A glycan

Properties:
  Mass: 1379.2 (Asn)
  Composition: (Glc)1 (GlcNAc)2 (Man)5 (Asn)1

Name of this glycan: (Glc)1 (GlcNAc)2 (Man)5 (Asn)1
KEGG glycan G10809

Cross-references:
  CCSD
  GlyTouCan: G09416DG
  JCGGDB: JCGG-STR000139
